MNXR148354: tRNA-guanosine34:queuine tRNA-D-ribosyltransferase

Reaction: queuine + tRNA guanine = tRNA queuine + guanine
Mass and charge balanced.
EC numbers: 2.4.2.64 (tRNA-guanosine(34) queuine transglycosylase)

The same reaction in each source database:
- KEGG R03789 (tRNA-guanosine34:queuine tRNA-D-ribosyltransferase): tRNA guanine + Queuine <=> tRNA queuine + Guanine
